Mief1 (MGI:MGI:2146020)
Organism: Mus musculus
Type: Gene Ontology causal activity model

Annotated activities:
- Mief1 has ADP binding [sequence orthology: GO_REF:0000008]
- Mief1 has GDP binding [sequence orthology: GO_REF:0000008]
Other statements:
- Mief1 (located in mitochondrion) [high throughput direct assay: PMID 18614015]